MNXR206349: reaction in the MetaNetX namespace

Reaction: L-proline (MNXM114) + L-arginine (MNXM739527) + L-phenylalanine (MNXM741664) = Phenylalanyl-prolyl-arginine (MNXM1510273) + H(+) (MNXM1) + 2 H2O (WATER)
Mass and charge balanced.

The same reaction in each source database:
- VMH PHEPROARGr: 2 Water + Phenylalanyl-Prolyl-Arginine => L-arginine + L-phenylalanine + L-proline
